Pathway figure: Shared Etiology in Autism Spectrum Disorder and Epilepsy with Functional Disability
Paper: Shared Etiology in Autism Spectrum Disorder and Epilepsy with Functional Disability. Aqeela Zahra, et al. Behav Neurol. 2022;2022:5893519. PMC9068331, F1

Caption: Genetic pathologies linked with epilepsy and ASD. Synaptic plasticity can be altered by epilepsy or seizures in an early phase of infantile development leading to ASD. Anomalies in neural plasticity can be a result of malfunctioning neurotrophins, signaling molecules, or receptors, resulting in a 30% reduction in dendritic spine density in hippocampus (Cornu Ammonis) CA3 neurons and a 40% reduction in prefrontal cortex (PFC) neurons. Several genes involved in autism and epilepsy pathogenesis have been linked to this biochemical pathway critical in brain development and function.
